8-(4-chloro-phenylthio)-2'-O-methyladenosine-3'-5'-cyclic monophosphate
Mus musculus, Comparative Toxicogenomics Database, MeSH C473217

Interactions in context:
- 8-(4-chloro-phenylthio)-2'-O-methyladenosine-3'-5'-cyclic monophosphate inhibits the reaction [Cisplatin results in increased cleavage of and results in increased activity of CASP3 protein] (PMID 21745194)
- 8-(4-chloro-phenylthio)-2'-O-methyladenosine-3'-5'-cyclic monophosphate inhibits the reaction [Cisplatin results in decreased localization of CTNNB1 protein] (PMID 21745194)
- RAPGEF3 mutant form inhibits the reaction [8-(4-chloro-phenylthio)-2'-O-methyladenosine-3'-5'-cyclic monophosphate inhibits the reaction [Cisplatin results in decreased localization of CTNNB1 protein]] (PMID 21745194)
- RAPGEF3 affects the susceptibility to [8-(4-chloro-phenylthio)-2'-O-methyladenosine-3'-5'-cyclic monophosphate results in decreased activity of Cisplatin] (PMID 21745194)
- RAPGEF3 mutant form inhibits the reaction [8-(4-chloro-phenylthio)-2'-O-methyladenosine-3'-5'-cyclic monophosphate inhibits the reaction [Cisplatin results in decreased localization of TJP1 protein]] (PMID 21745194)
- 8-(4-chloro-phenylthio)-2'-O-methyladenosine-3'-5'-cyclic monophosphate inhibits the reaction [Cisplatin results in decreased localization of TJP1 protein] (PMID 21745194)
